Curated chemical-gene interactions, Comparative Toxicogenomics Database (part 1 of 3)
Organism: Homo sapiens

The compound results in increased expression of mRNA:
- ADAM12, ADD2, AKAP12, AKIRIN2, DIO3, DYNC1LI2, EML2, SACK1H, GRIK4, H1-5, HIRA, HMGCS2, HNRNPH3, ITGB5, PEG10, PEX5, PLD5, PLXNC1, RHOV, RNA18SN4, SPEN, SPTLC2, TAF5L, TGOLN2, TIGD6, TMEM44, TRIM46, WHR1, WLS, ZBED1, ZMIZ1, ZNF337, ZNF497, ZNF664, ZNF676 (PMID 23397585)
- AKR1C1, AKR1C2, AKR1C3, COL6A3, ENO1, HIF1A, KLF9, PFKP, RAB3B, SLC16A3, SLC2A1 (PMID 15507505)
- CXCL8, EREG, IL1A, IL1B, IL24, PTGS2, SLC7A11, SLPI (PMID 32816093)
- CYP24A1, CYP3A4, G6PC1, MMP11, PCK1, SLC16A6, SLC51B, TCIM (PMID 21815645)
- CCL5, CDKN1A, IL32, PSCA, PSG7, TNFRSF9, TRAF1 (PMID 14761676)
- CYP1A1, CYP1A2, THRSP (PMID 28478156)
- CPT1A, PDK4 (PMID 23209300)
- THRA, THRB (PMID 12109914)
- ADRB2 (PMID 18454446)
- HR (PMID 26096596)
- LDLR (PMID 9712728)

The compound results in decreased expression of mRNA:
- ACBD4, ADAM15, APOL1, ARHGEF25, ASPM, BTN2A1, C20orf204, CCDC71, CRACR2B, EFCAB3, FAM171B, FKBP10, GULP1, H2AC17, HSCB, HSP90AB2P, IFIT1, ITGB5, KLF9, LHX3, LYRM9, MEIOC, MIER3, NCAPG2, PARP4, RAB23, RPL22P11, SRSF3, SNORA28, TGOLN2, ZC3H7B, ZNF461, ZNF676 (PMID 23397585)
- ADH1B, FGF7 (PMID 15507505)
- BMP6, DUSP2 (PMID 14761676)
- APP (PMID 17199430)
- ESR1 (PMID 19942988)
- PCSK1 (PMID 15291740)
- PCSK2 (PMID 15585599)
- SLC15A1 (PMID 26394120)
- SOD1 (PMID 16738222)

The compound results in increased expression of protein:
- BCL2, BCL2L1, CCNA2, CCND1, CCNE1, THRA, THRB (PMID 16021636)
- PSCA, TNFRSF9, TRAF1 (PMID 14761676)
- ADRB2 (PMID 18454446)

The compound binds to protein:
- SERPINA7, TTR (PMID 20804816)
- ALB (PMID 21517007)
- PCNA (PMID 22383522)
- THRA (PMID 22086976)
- THRB (PMID 15598685)

The compound results in decreased expression of protein:
- BAD, BAX, CASP3, CDKN1B (PMID 16021636)
- APP (PMID 17199430)
- SLC15A1 (PMID 26394120)

The compound analog results in increased phosphorylation of protein:
- CHEK1, H2AX, RPA2 (PMID 22383522)

The compound results in decreased activity of protein:
- ABCB11, ABCB4 (PMID 28437613)

The compound results in increased activity of protein:
- THRA, THRB (PMID 12414890)

The compound results in increased phosphorylation of protein:
- AKT1 (PMID 16021636)

The compound results in increased expression of:
- DIO1 (PMID 16131326)

The compound analog binds to protein:
- PCNA (PMID 22383522)

Interactions in context:
- [the compound co-treated with Tetrachlorodibenzodioxin] results in decreased expression of ABCF3 mRNA (PMID 14761676)
- Orlistat inhibits the reaction [[Rosiglitazone co-treated with TF protein co-treated with INS protein co-treated with Dexamethasone co-treated with 1-Methyl-3-isobutylxanthine co-treated with Hydrocortisone co-treated with the compound] results in increased expression of ACACA mRNA] (PMID 33476690)
- [Rosiglitazone co-treated with TF protein co-treated with INS protein co-treated with Dexamethasone co-treated with 1-Methyl-3-isobutylxanthine co-treated with Hydrocortisone co-treated with the compound] results in increased expression of ACACA mRNA (PMID 33476690)
- Rosmarinic Acid inhibits the reaction [[Rosiglitazone co-treated with TF protein co-treated with INS protein co-treated with Dexamethasone co-treated with 1-Methyl-3-isobutylxanthine co-treated with Hydrocortisone co-treated with the compound] results in increased expression of ACACA mRNA] (PMID 33476690)
- [the compound co-treated with Tetrachlorodibenzodioxin] results in decreased expression of ADAM19 mRNA (PMID 14761676)
- Orlistat inhibits the reaction [[Rosiglitazone co-treated with TF protein co-treated with INS protein co-treated with Dexamethasone co-treated with 1-Methyl-3-isobutylxanthine co-treated with Hydrocortisone co-treated with the compound] results in increased expression of ADIPOQ protein] (PMID 33476690)
- [Rosiglitazone co-treated with TF protein co-treated with INS protein co-treated with Dexamethasone co-treated with 1-Methyl-3-isobutylxanthine co-treated with Hydrocortisone co-treated with the compound] results in increased expression of ADIPOQ mRNA (PMID 33476690)
- [Rosiglitazone co-treated with TF protein co-treated with INS protein co-treated with Dexamethasone co-treated with 1-Methyl-3-isobutylxanthine co-treated with Hydrocortisone co-treated with the compound] results in increased expression of ADIPOQ protein (PMID 33476690)
- Rosmarinic Acid inhibits the reaction [[Rosiglitazone co-treated with TF protein co-treated with INS protein co-treated with Dexamethasone co-treated with 1-Methyl-3-isobutylxanthine co-treated with Hydrocortisone co-treated with the compound] results in increased expression of ADIPOQ mRNA] (PMID 33476690)
- Rosmarinic Acid inhibits the reaction [[Rosiglitazone co-treated with TF protein co-treated with INS protein co-treated with Dexamethasone co-treated with 1-Methyl-3-isobutylxanthine co-treated with Hydrocortisone co-treated with the compound] results in increased expression of ADIPOQ protein] (PMID 33476690)
- bicalutamide inhibits the reaction [the compound results in increased expression of ADRB2 protein] (PMID 18454446)
- the compound promotes the reaction [Tetrachlorodibenzodioxin results in increased expression of AHR mRNA] (PMID 28478156)
- [the compound co-treated with Tetrachlorodibenzodioxin] results in increased expression of ALDH1A3 mRNA (PMID 14761676)
- ANGPTL8 protein affects the reaction [[THRA protein co-treated with the compound] results in decreased expression of SQSTM1 protein] (PMID 24262987)
- [THRA protein co-treated with the compound] promotes the reaction [ANGPTL8 protein binds to PLIN3 protein] (PMID 24262987)
- [THRA protein co-treated with the compound] results in increased expression of ANGPTL8 mRNA (PMID 24262987)
- [THRA protein co-treated with the compound] results in increased expression of ANGPTL8 protein (PMID 24262987)
- [THRB protein co-treated with the compound] results in increased expression of ANGPTL8 mRNA (PMID 24262987)
- Tretinoin promotes the reaction [the compound results in decreased secretion of APP protein] (PMID 17199430)
- the compound inhibits the reaction [[6-fluorotestosterone co-treated with Norgestrel] binds to and results in increased activity of AR protein] (PMID 33049310)
- the compound promotes the reaction [tamibarotene results in decreased expression of BCL2 mRNA] (PMID 11201846)
- the compound promotes the reaction [tamibarotene results in increased expression of BCL2A1A mRNA] (PMID 11201846)
- [the compound co-treated with Tetrachlorodibenzodioxin] results in decreased expression of BMP2 mRNA (PMID 14761676)
- 4-OH-2',3,3',4',5'-pentachlorobiphenyl inhibits the reaction [the compound results in decreased expression of BMP6 mRNA] (PMID 14761676)
- Polychlorinated Biphenyls inhibits the reaction [the compound results in decreased expression of BMP6 mRNA] (PMID 14761676)
- Tetrachlorodibenzodioxin promotes the reaction [the compound results in decreased expression of BMP6 mRNA] (PMID 14761676)
- [the compound co-treated with Tetrachlorodibenzodioxin] results in increased expression of CAPNS1 mRNA (PMID 14761676)
- THRA protein affects the reaction [the compound inhibits the reaction [Silicon Dioxide results in increased cleavage of CASP3 protein]] (PMID 32223187)
- THRA protein affects the reaction [the compound inhibits the reaction [Silicon Dioxide results in increased expression of CASP3 mRNA]] (PMID 32223187)
- the compound inhibits the reaction [Silicon Dioxide results in increased cleavage of CASP3 protein] (PMID 32223187)
- the compound inhibits the reaction [Silicon Dioxide results in increased expression of CASP3 mRNA] (PMID 32223187)
- 4-OH-2',3,3',4',5'-pentachlorobiphenyl inhibits the reaction [the compound results in increased expression of CCL5 mRNA] (PMID 14761676)
- Polychlorinated Biphenyls inhibits the reaction [the compound results in increased expression of CCL5 mRNA] (PMID 14761676)
- Tetrachlorodibenzodioxin promotes the reaction [the compound results in increased expression of CCL5 mRNA] (PMID 14761676)
- [the compound co-treated with Tetrachlorodibenzodioxin] results in decreased expression of CDC45 mRNA (PMID 14761676)
- Tetrachlorodibenzodioxin promotes the reaction [the compound results in increased expression of CDKN1A mRNA] (PMID 14761676)
- the compound analog inhibits the reaction [CDKN1A protein binds to PCNA protein] (PMID 22383522)
- [the compound co-treated with Tetrachlorodibenzodioxin] results in increased expression of CDKN1A mRNA (PMID 14761676)
- the compound inhibits the reaction [CDKN1A protein binds to PCNA protein] (PMID 22383522)
- Orlistat promotes the reaction [[Rosiglitazone co-treated with TF protein co-treated with INS protein co-treated with Dexamethasone co-treated with 1-Methyl-3-isobutylxanthine co-treated with Hydrocortisone co-treated with the compound] results in increased expression of CEBPA protein] (PMID 33476690)
- [Rosiglitazone co-treated with TF protein co-treated with INS protein co-treated with Dexamethasone co-treated with 1-Methyl-3-isobutylxanthine co-treated with Hydrocortisone co-treated with the compound] results in increased expression of CEBPA mRNA (PMID 33476690)
- [Rosiglitazone co-treated with TF protein co-treated with INS protein co-treated with Dexamethasone co-treated with 1-Methyl-3-isobutylxanthine co-treated with Hydrocortisone co-treated with the compound] results in increased expression of CEBPA protein (PMID 33476690)
- Rosmarinic Acid affects the reaction [[Rosiglitazone co-treated with TF protein co-treated with INS protein co-treated with Dexamethasone co-treated with 1-Methyl-3-isobutylxanthine co-treated with Hydrocortisone co-treated with the compound] results in increased expression of CEBPA mRNA] (PMID 33476690)
- Rosmarinic Acid inhibits the reaction [[Rosiglitazone co-treated with TF protein co-treated with INS protein co-treated with Dexamethasone co-treated with 1-Methyl-3-isobutylxanthine co-treated with Hydrocortisone co-treated with the compound] results in increased expression of CEBPA protein] (PMID 33476690)
- Resveratrol promotes the reaction [the compound results in increased expression of CPT1A mRNA] (PMID 23209300)
- THRA protein affects the reaction [the compound inhibits the reaction [Silicon Dioxide results in increased expression of CYCS mRNA]] (PMID 32223187)
- the compound inhibits the reaction [Silicon Dioxide results in increased expression of CYCS mRNA] (PMID 32223187)
- the compound affects the reaction [Tetrachlorodibenzodioxin results in increased expression of CYP1A1 mRNA] (PMID 28478156)
- the compound inhibits the reaction [Tetrachlorodibenzodioxin results in increased expression of CYP1A1 protein] (PMID 28478156)
- the compound affects the reaction [Tetrachlorodibenzodioxin results in increased expression of CYP1A2 mRNA] (PMID 28478156)
- the compound inhibits the reaction [Tetrachlorodibenzodioxin results in increased expression of CYP1A2 protein] (PMID 28478156)
- (4-(4-hydroxy-3-isopropyl-5-(4-nitrophenylethynyl)benzyl)-3,5-dimethylphenoxy)acetic acid inhibits the reaction [the compound results in increased expression of CYP24A1 mRNA] (PMID 21815645)
- the compound promotes the reaction [CYP2C9 protein results in increased metabolism of Coumarins] (PMID 14557374)
- SJ 000311413 inhibits the reaction [the compound results in increased expression of CYP3A4 mRNA] (PMID 21815645)
- DIO1 gene SNP affects the abundance of the compound (PMID 17105838)
- [DIO1 protein co-treated with DIO2 protein co-treated with DIO3 protein] affects the abundance of the compound (PMID 23397585)
- DIO1 protein results in increased chemical synthesis of the compound (PMID 16131326)
- [DIO1 protein results in increased metabolism of Thyroxine] which results in increased abundance of the compound (PMID 21565810)
- Iodoacetates inhibits the reaction [[DIO1 protein results in increased metabolism of Thyroxine] which results in increased abundance of the compound] (PMID 21565810)
- 2,2',4,4',5-brominated diphenyl ether inhibits the reaction [[DIO2 protein results in increased metabolism of Thyroxine] which results in increased chemical synthesis of the compound] (PMID 26004626)
- 2,2',4,4',5-brominated diphenyl ether metabolite inhibits the reaction [[DIO2 protein results in increased metabolism of Thyroxine] which results in increased chemical synthesis of the compound] (PMID 26004626)
- 2,2',4,4'-tetrabromodiphenyl ether metabolite inhibits the reaction [[DIO2 protein results in increased metabolism of Thyroxine] which results in increased chemical synthesis of the compound] (PMID 26004626)
- [DIO2 protein results in increased metabolism of Thyroxine] which results in increased chemical synthesis of the compound (PMID 26004626)
- kaempferol promotes the reaction [DIO2 protein results in increased activity of and results in increased abundance of the compound] (PMID 17327447)
- [Aurothioglucose results in decreased activity of DIO3 protein] which affects the metabolism of the compound (PMID 25962824)
- [xanthohumol results in decreased activity of DIO3 protein] which affects the metabolism of the compound (PMID 25962824)
- [the compound co-treated with Tetrachlorodibenzodioxin] results in decreased expression of DMBT1 mRNA (PMID 14761676)
- Tetrachlorodibenzodioxin promotes the reaction [the compound results in decreased expression of DUSP2 mRNA] (PMID 14761676)
- [the compound co-treated with Tetrachlorodibenzodioxin] results in decreased expression of DUSP2 mRNA (PMID 14761676)
- [the compound co-treated with Tetrachlorodibenzodioxin] results in decreased expression of EPB41L3 mRNA (PMID 14761676)
- Tamoxifen inhibits the reaction [the compound results in decreased expression of ESR1 mRNA] (PMID 19942988)
- the compound binds to and results in increased activity of ESR1 protein (PMID 33049310)
- the compound binds to and results in increased activity of ESR2 protein (PMID 33049310)
- [Rosiglitazone co-treated with TF protein co-treated with INS protein co-treated with Dexamethasone co-treated with 1-Methyl-3-isobutylxanthine co-treated with Hydrocortisone co-treated with the compound] results in increased expression of FABP4 mRNA (PMID 33476690)
- Rosmarinic Acid inhibits the reaction [[Rosiglitazone co-treated with TF protein co-treated with INS protein co-treated with Dexamethasone co-treated with 1-Methyl-3-isobutylxanthine co-treated with Hydrocortisone co-treated with the compound] results in increased expression of FABP4 mRNA] (PMID 33476690)
- Orlistat inhibits the reaction [[Rosiglitazone co-treated with TF protein co-treated with INS protein co-treated with Dexamethasone co-treated with 1-Methyl-3-isobutylxanthine co-treated with Hydrocortisone co-treated with the compound] results in increased expression of FASN mRNA] (PMID 33476690)
- [Rosiglitazone co-treated with TF protein co-treated with INS protein co-treated with Dexamethasone co-treated with 1-Methyl-3-isobutylxanthine co-treated with Hydrocortisone co-treated with the compound] results in increased expression of FASN mRNA (PMID 33476690)
- Rosmarinic Acid inhibits the reaction [[Rosiglitazone co-treated with TF protein co-treated with INS protein co-treated with Dexamethasone co-treated with 1-Methyl-3-isobutylxanthine co-treated with Hydrocortisone co-treated with the compound] results in increased expression of FASN mRNA] (PMID 33476690)
- (4-(4-hydroxy-3-isopropyl-5-(4-nitrophenylethynyl)benzyl)-3,5-dimethylphenoxy)acetic acid inhibits the reaction [the compound results in increased expression of G6PC1 mRNA] (PMID 21815645)
- SJ 000311413 inhibits the reaction [the compound results in increased expression of G6PC1 mRNA] (PMID 21815645)
- the compound analog promotes the reaction [Cisplatin results in increased expression of H2AX protein] (PMID 22383522)
- [the compound co-treated with Tetrachlorodibenzodioxin] results in decreased expression of HGC6.3 mRNA (PMID 14761676)
- [Rosiglitazone co-treated with TF protein co-treated with INS protein co-treated with Dexamethasone co-treated with 1-Methyl-3-isobutylxanthine co-treated with Hydrocortisone co-treated with the compound] results in decreased expression of IL10 mRNA (PMID 33476690)
- Rosmarinic Acid inhibits the reaction [[Rosiglitazone co-treated with TF protein co-treated with INS protein co-treated with Dexamethasone co-treated with 1-Methyl-3-isobutylxanthine co-treated with Hydrocortisone co-treated with the compound] results in decreased expression of IL10 mRNA] (PMID 33476690)
- [Rosiglitazone co-treated with TF protein co-treated with INS protein co-treated with Dexamethasone co-treated with 1-Methyl-3-isobutylxanthine co-treated with Hydrocortisone co-treated with the compound] results in decreased expression of IL17A mRNA (PMID 33476690)
- Rosmarinic Acid inhibits the reaction [[Rosiglitazone co-treated with TF protein co-treated with INS protein co-treated with Dexamethasone co-treated with 1-Methyl-3-isobutylxanthine co-treated with Hydrocortisone co-treated with the compound] results in decreased expression of IL17A mRNA] (PMID 33476690)
- [Rosiglitazone co-treated with TF protein co-treated with INS protein co-treated with Dexamethasone co-treated with 1-Methyl-3-isobutylxanthine co-treated with Hydrocortisone co-treated with the compound] results in increased expression of IL1B mRNA (PMID 33476690)
- Rosmarinic Acid inhibits the reaction [[Rosiglitazone co-treated with TF protein co-treated with INS protein co-treated with Dexamethasone co-treated with 1-Methyl-3-isobutylxanthine co-treated with Hydrocortisone co-treated with the compound] results in increased expression of IL1B mRNA] (PMID 33476690)
- THRA protein affects the reaction [the compound inhibits the reaction [Silicon Dioxide results in increased expression of IL1B mRNA]] (PMID 32223187)
- THRA protein affects the reaction [the compound inhibits the reaction [Silicon Dioxide results in increased secretion of IL1B protein]] (PMID 32223187)
- the compound inhibits the reaction [Silicon Dioxide results in increased expression of IL1B mRNA] (PMID 32223187)
- the compound inhibits the reaction [Silicon Dioxide results in increased secretion of IL1B protein] (PMID 32223187)
- 4-OH-2',3,3',4',5'-pentachlorobiphenyl inhibits the reaction [the compound results in increased expression of IL32 mRNA] (PMID 14761676)
- Polychlorinated Biphenyls inhibits the reaction [the compound results in increased expression of IL32 mRNA] (PMID 14761676)
- Tetrachlorodibenzodioxin promotes the reaction [the compound results in increased expression of IL32 mRNA] (PMID 14761676)
- THRA protein affects the reaction [the compound inhibits the reaction [Silicon Dioxide results in increased expression of IL6 mRNA]] (PMID 32223187)
- THRA protein affects the reaction [the compound inhibits the reaction [Silicon Dioxide results in increased secretion of IL6 protein]] (PMID 32223187)
- the compound inhibits the reaction [Silicon Dioxide results in increased expression of IL6 mRNA] (PMID 32223187)
- the compound inhibits the reaction [Silicon Dioxide results in increased secretion of IL6 protein] (PMID 32223187)
- [Orlistat co-treated with Rosiglitazone co-treated with TF protein co-treated with INS protein co-treated with Dexamethasone co-treated with 1-Methyl-3-isobutylxanthine co-treated with Hydrocortisone co-treated with the compound] results in decreased expression of NFE2L2 mRNA (PMID 33476690)
- [Orlistat co-treated with Rosiglitazone co-treated with TF protein co-treated with INS protein co-treated with Dexamethasone co-treated with 1-Methyl-3-isobutylxanthine co-treated with Hydrocortisone co-treated with the compound] results in decreased expression of TGFB1 mRNA (PMID 33476690)
- Orlistat inhibits the reaction [[Rosiglitazone co-treated with TF protein co-treated with INS protein co-treated with Dexamethasone co-treated with 1-Methyl-3-isobutylxanthine co-treated with Hydrocortisone co-treated with the compound] results in increased expression of PPARD mRNA] (PMID 33476690)
- Orlistat inhibits the reaction [[Rosiglitazone co-treated with TF protein co-treated with INS protein co-treated with Dexamethasone co-treated with 1-Methyl-3-isobutylxanthine co-treated with Hydrocortisone co-treated with the compound] results in increased expression of UCP1 mRNA] (PMID 33476690)
- [Rosiglitazone co-treated with TF protein co-treated with INS protein co-treated with Dexamethasone co-treated with 1-Methyl-3-isobutylxanthine co-treated with Hydrocortisone co-treated with the compound] results in increased expression of PPARA mRNA (PMID 33476690)
- [Rosiglitazone co-treated with TF protein co-treated with INS protein co-treated with Dexamethasone co-treated with 1-Methyl-3-isobutylxanthine co-treated with Hydrocortisone co-treated with the compound] results in increased expression of PPARD mRNA (PMID 33476690)
- [Rosiglitazone co-treated with TF protein co-treated with INS protein co-treated with Dexamethasone co-treated with 1-Methyl-3-isobutylxanthine co-treated with Hydrocortisone co-treated with the compound] results in increased expression of PPARGC1A mRNA (PMID 33476690)
- [Rosiglitazone co-treated with TF protein co-treated with INS protein co-treated with Dexamethasone co-treated with 1-Methyl-3-isobutylxanthine co-treated with Hydrocortisone co-treated with the compound] results in increased expression of PPARG mRNA (PMID 33476690)

Compound: Triiodothyronine (MeSH D014284)
